MNXR197690: monosaccharide-transporting ATPase

Reaction: alpha-D-galactose (MNXM1364486) [side 1] + H(+) (MNXM1) [side 1] + ADP (MNXM40333) [side 1] + phosphate (MNXM9) [side 1] = alpha-D-galactose (MNXM1364486) [side 2] + ATP (MNXM3) [side 1] + H2O (WATER) [side 1]
Mass and charge balanced. Transport between compartments.
Compounds:
- alpha-D-galactose (MNXM1364486; chebi:28061), C6H12O6, charge 0, SMILES OC[C@H]1O[C@H](O)[C@H](O)[C@@H](O)[C@H]1O
- H(+) (MNXM1; mnx:PROTON), H, charge 1, SMILES [H+]
- ADP (MNXM40333; chebi:456216), C10H12N5O10P2, charge -3, SMILES NC1=NC=NC2=C1N=CN2[C@@H]1O[C@H](COP(=O)([O-])OP(=O)([O-])[O-])[C@@H](O)[C@H]1O
- phosphate (MNXM9; chebi:43474), HO4P, charge -2, SMILES [H]OP(=O)([O-])[O-]
- ATP (MNXM3; chebi:30616), C10H12N5O13P3, charge -4, SMILES NC1=NC=NC2=C1N=CN2[C@@H]1O[C@H](COP(=O)([O-])OP(=O)([O-])OP(=O)([O-])[O-])[C@@H](O)[C@H]1O
- H2O (WATER; mnx:WATER), H2O, charge 0, SMILES [H]O[H]
EC numbers: 3.6.3.17 (Transferred entry: 7.5.2.8)

The same reaction in each source database:
- ModelSEED rxn18360 (monosaccharide-transporting ATPase; 3.6.3.17-RXN.ce.metaexp.ALPHA-D-GALACTOSE_ALPHA-D-GALACTOSE; ATP phosphohydrolase (monosaccharide-importing)): H2O [inside] + ATP [inside] + alpha-D-Galactose [outside] = ADP [inside] + Phosphate [inside] + H+ [inside] + alpha-D-Galactose [inside]
- VMH GALabc: Water [cytosol] + ATP [cytosol] + D-Galactose [extracellular] => h [cytosol] + ADP [cytosol] + hydrogenphosphate [cytosol] + D-Galactose [cytosol]
- VMH GALabcpp: Water [cytosol] + ATP [cytosol] + D-Galactose [periplasm] => h [cytosol] + ADP [cytosol] + hydrogenphosphate [cytosol] + D-Galactose [cytosol]
